# F1F0-ATP synthase, mitochondrial

Organism: Bos taurus
Source: CORUM
Cell line: heart muscle
Purification: x-ray crystallography; ion exchange chromatography
Reference: PMID 8240295

F1F0 ATPase is the fifth complex in the respiratory chain.The mammalian complex V consists of 16 different subunits withalpha(3), beta(3), gamma, delta and epsilon comprising the F1 part and a, b, c, d, e, f, g, A6L,OSCP, and coupling factor 6 providing the F0 and stator.Also associated in the complex under some conditions is anintrinsic inhibitor protein IF1.

Subunits (14):
- ATP5F1A (ATP synthase F1 subunit alpha): ATP synthase subunit alpha, mitochondrial
- ATP5F1B (ATP synthase F1 subunit beta): ATP synthase subunit beta, mitochondrial
- ATP5F1C (ATP synthase F1 subunit gamma): ATP synthase subunit gamma, mitochondrial
- ATP5F1D (ATP synthase F1 subunit delta): ATP synthase subunit delta, mitochondrial
- ATP5F1E (ATP synthase F1 subunit epsilon): ATP synthase subunit epsilon, mitochondrial
- ATP5IF1 (ATP synthase inhibitory factor subunit 1): ATPase inhibitor, mitochondrial
- ATP5MC1 (ATP synthase membrane subunit c locus 1): ATP synthase F
- ATP5ME (ATP synthase membrane subunit e): ATP synthase subunit e, mitochondrial
- ATP5PB (ATP synthase peripheral stalk-membrane subunit b): ATP synthase F
- ATP5PD (ATP synthase peripheral stalk subunit d): ATP synthase subunit d, mitochondrial
- ATP5PF (ATP synthase peripheral stalk subunit F6): ATP synthase-coupling factor 6, mitochondrial
- ATP5PO (ATP synthase peripheral stalk subunit OSCP): ATP synthase subunit O, mitochondrial
- ATP6 (ATP synthase F0 subunit 6): ATP synthase subunit a
- ATP8 (ATP synthase F0 subunit 8): ATP synthase protein 8

Synonyms: Complex V; F1F0 ATPase; F1F0-ATP synthase (EC 3.6.3.14), mitochondrial
Functions: aerobic respiration; mitochondrial inner membrane; ATP biosynthetic process; mitochondrial ATP synthesis coupled proton transport; respiratory electron transport chain
